EC 3.5.1.43: peptidyl-glutaminase

Reaction catalysed:
- [protein]-C-terminal-L-glutamine + H2O = [protein]-C-terminal-L-glutamate + NH4(+)
Other names: peptidoglutaminase I
Comments:
- Specific for the hydrolysis of the gamma-amide of glutamine substituted at the alpha-amino group, e.g., glycyl-L-glutamine, N-acetyl-L-glutamine and L-leucylglycyl-L-glutamine.
Class: Hydrolases (EC 3.-.-.-) > Acting on carbon-nitrogen bonds, other than peptide bonds (EC 3.5.-.-) > In linear amides (EC 3.5.1.-)
Rhea reactions: [protein]-C-terminal-L-glutamine + H2O = [protein]-C-terminal-L-glutamate + NH4(+) (RHEA:10032)
